tetradecanoyl-CoA + malonyl-[ACP] + H(+) = 3-oxohexadecanoyl-[ACP] + CO2 + CoA
Rhea reaction RHEA:43644

Left side:
- tetradecanoyl-CoA [myristoyl-CoA(4−)]: CHEBI:57385; formula C35H58N7O17P3S, charge -4; SMILES CCCCCCCCCCCCCC(=O)SCCNC(=O)CCNC(=O)[C@H](O)C(C)(C)COP(=O)([O-])OP(=O)([O-])OC[C@H]1O[C@@H](n2cnc3c(N)ncnc32)[C@H](O)[C@@H]1OP(=O)([O-])[O-]
- malonyl-[ACP]: GENERIC:9623; reactive part O-(S-malonylpantetheine-4'-phosphoryl)-L-serine residue (CHEBI:78449)
- H(+) [hydron]: CHEBI:15378; formula H, charge 1; SMILES [H+]
Right side:
- 3-oxohexadecanoyl-[ACP]: GENERIC:9649; reactive part O-(S-3-oxohexadecanoylpantetheine-4'-phosphoryl)-L-serine residue (CHEBI:78478)
- CO2 [carbon dioxide]: CHEBI:16526; formula CO2, charge 0; SMILES O=C=O
- CoA [coenzyme A(4−)]: CHEBI:57287; formula C21H32N7O16P3S, charge -4; SMILES CC(C)(COP(=O)([O-])OP(=O)([O-])OC[C@H]1O[C@@H](n2cnc3c(N)ncnc32)[C@H](O)[C@@H]1OP(=O)([O-])[O-])[C@@H](O)C(=O)NCCC(=O)NCCS
Reaction SMILES (left to right): *N[C@@H](COP(=O)([O-])OCC(C)(C)[C@@H](O)C(=O)NCCC(=O)NCCSC(=O)CC(=O)[O-])C(*)=O.CCCCCCCCCCCCCC(=O)SCCNC(=O)CCNC(=O)[C@H](O)C(C)(C)COP(=O)([O-])OP(=O)([O-])OC[C@H]1O[C@@H](N2C=NC3=C2N=CN=C3N)[C@H](O)[C@@H]1OP(=O)([O-])[O-].[H+]>>*N[C@@H](COP(=O)([O-])OCC(C)(C)[C@@H](O)C(=O)NCCC(=O)NCCSC(=O)CC(=O)CCCCCCCCCCCCC)C(*)=O.O=C=O.CC(C)(COP(=O)([O-])OP(=O)([O-])OC[C@H]1O[C@@H](N2C=NC3=C2N=CN=C3N)[C@H](O)[C@@H]1OP(=O)([O-])[O-])[C@@H](O)C(=O)NCCC(=O)NCCS
Status: approved, chemically balanced.

Enzymes curated in Swiss-Prot (1 proteins, 1 organisms):
- Mycobacterium tuberculosis (strain ATCC 25618 / H37Rv): fabH, Mycobacterial beta-ketoacyl-[acyl-carrier-protein] synthase III (P9WNG3; physiological direction left-to-right; experimental; PMID:10840036, PMID:11278743, PMID:16040614)

Literature: PMID:10840036, PMID:11278743
